EC 2.8.1.10: thiazole synthase (BRENDA)
MetaCyc pathways: thiazole component of thiamine diphosphate biosynthesis I; thiazole component of thiamine diphosphate biosynthesis II
BRENDA pathways: vitamin B1 metabolism

Park, J.H.; Dorrestein, P.C.; Zhai, H.; Kinsland, C.; McLafferty, F.W.; Begley, T.P. Biosynthesis of the thiazole moiety of thiamin pyrophosphate (vitamin B1) (2003), Biochemistry, 42, 12430-12438.
Organisms: Bacillus subtilis
Protein: thiG (O31618)
Substrates and products: 1-deoxy-D-xylulose 5-phosphate + 2-iminoacetate + thiocarboxy-adenylate-[sulfur-carrier protein ThiS] -> 2-[(2R,5Z)-2-carboxy-4-methylthiazol-5(2H)-ylidene]ethyl phosphate + [sulfur-carrier protein ThiS] + 2 H2O (ThiG alone can catalyze the formation of thiazole phosphate)
Function: physiological function (biochemical function of each of the proteins involved in biosynthesis of thiamin diphosphate is as follws: ThiF catalyzes the adenylation of ThiS, NifS catalyzes the transfer of sulfur from cysteine to the acyl adenylate of ThiS, ThiO catalyzes the oxidation of glycine to the corresponding imine, and ThiG catalyzes the formation of the thiazole phosphate ring)
Cloning: expression in Escherichia coli
Application: synthesis (synthesis of the thiazole moiety of thiamin from glycine, cysteine, and deoxy-D-xylulose-5-phosphate using overexpressed Bacillus subtilis ThiF, ThiS, ThiO, ThiG, and a NifS-like protein)
Names used: ThiG

Settembre, E.C.; Dorrestein, P.C.; Zhai, H.; Chatterjee, A.; McLafferty, F.W.; Begley, T.P.; Ealick, S.E. Thiamin biosynthesis in Bacillus subtilis: structure of the thiazole synthase/sulfur carrier protein complex (2004), Biochemistry, 43, 11647-11657.
Organisms: Bacillus subtilis
Protein: thiG (O31618)
Variants: D182A (no residual activity); E98A (less than 3% residual activity)
Crystal structure: structure of ThiG in complex with ThiS, the sulfur carrier protein, at 3.15 A resolution. Thiazole synthase is a tetramer with 222 symmetry. The monomer is a (betaalpha)8 barrel with similarities to the aldolase class 1 and flavin mononucleotide dependent oxidoreductase and phosphate binding superfamilies. The sulfur carrier protein ThiS is a compact protein with a fold similar to that of ubiquitin. Modeling the substrate, deoxy-D-xylulose 5-phosphate in the active site identifies Glu98 and Asp182 as active site residues likely to be involved in the catalysis of thiazole formation
Cloning: expression in Escherichia coli

Hazra, A.; Chatterjee, A.; Begley, T.P. Biosynthesis of the thiamin thiazole in Bacillus subtilis: identification of the product of the thiazole synthase-catalyzed reaction (2009), J. Am. Chem. Soc., 131, 3225-3229.
Organisms: Bacillus subtilis
Protein: thiG (O31618)
Substrates and products: 1-deoxy-D-xylulose 5-phosphate + 2-iminoacetate + thiocarboxy-adenylate-[sulfur-carrier protein ThiS] -> 2-[(2R,5Z)-2-carboxy-4-methylthiazol-5(2H)-ylidene]ethyl phosphate + [sulfur-carrier protein ThiS] + 2 H2O (product: product is a dearomatized thiazole tautomer, not thiazole phosphate)
Variants: overexpression of His-tagged proteins ThiF, NifS, ThiO, and ThiSG Escherichia coli BL21and incubation with L-cysteine in the presence of dithiothreitol and ATP to form ThiS-COSH. This is then added to 1-deoxy-D-xylulose 5-phosphate and glycine in the presence of ThiO and ThiG to produce the product of the thiazole synthase-catalyzed reaction. Reaction product is a dearomatized thiazole tautomer

Dorrestein, P.C.; Zhai, H.; Taylor, S.V.; McLafferty, F.W.; Begley, T.P. The biosynthesis of the thiazole phosphate moiety of thiamin (vitamin B1): the early steps catalyzed by thiazole synthase (2004), J. Am. Chem. Soc., 126, 3091-3096.
Organisms: Bacillus subtilis
Protein: thiG (O31618)
Reaction and mechanism: 1-deoxy-D-xylulose 5-phosphate + 2-iminoacetate + thiocarboxy-[sulfur-carrier protein ThiS] = 2-[(2R,5Z)-2-carboxy-4-methylthiazol-5(2H)-ylidene]ethyl phosphate + [sulfur-carrier protein ThiS] + 2 H2O (mechanism involves the generation of a ketone at C3 of 1-deoxy-D-xylulose-5-phosphate by an Amadori-type rearrangement of the imine followed by nucleophillic addition of the sulfur carrier protein to this carbonyl group)

Chatterjee, A.; Schroeder, F.C.; Jurgenson, C.T.; Ealick, S.E.; Begley, T.P. Biosynthesis of the thiamin-thiazole in eukaryotes: identification of a thiazole tautomer intermediate (2008), J. Am. Chem. Soc., 130, 11394-11398.
Organisms: Saccharomyces cerevisiae
Reaction and mechanism: 1-deoxy-D-xylulose 5-phosphate + 2-iminoacetate + thiocarboxy-[sulfur-carrier protein ThiS] = 2-[(2R,5Z)-2-carboxy-4-methylthiazol-5(2H)-ylidene]ethyl phosphate + [sulfur-carrier protein ThiS] + 2 H2O (final step of the thiamin-thiazole biosynthesis is the concersion of a labile adenylated thiazole tautomer to the adenylated thiazole product. The conversion has an absolute requirement for enzyme catalysis)

Hazra, A.B.; Han, Y.; Chatterjee, A.; Zhang, Y.; Lai, R.Y.; Ealick, S.E.; Begley, T.P. A missing enzyme in thiamin thiazole biosynthesis: identification of TenI as a thiazole tautomerase (2011), J. Am. Chem. Soc., 133, 9311-9319.
Organisms: Bacillus subtilis
Protein: thiG (O31618)
Substrates and products: 1-deoxy-D-xylulose 5-phosphate + 2-iminoacetate + thiocarboxy-adenylate-[sulfur-carrier protein ThiS] -> 2-[(2R,5Z)-2-carboxy-4-methylthiazol-5(2H)-ylidene]ethyl phosphate + [sulfur-carrier protein ThiS] + 2 H2O
Function: physiological function (reaction product of ThiG is a thiazole tautomer (R,Z)-2-(2-carboxy-4-methylthiazol-5(2H)-ylidene)ethyl phosphate, which is aromatized by tautomerase TenI to yield 2-(2-carboxy-4-methylthiazol-5-yl)ethyl phosphate)
Names used: ThiG

Leonardi, R.; Roach, P.L. Thiamine biosynthesis in Escherichia coli: in vitro reconstitution of the thiazole synthase activity (2004), J. Biol. Chem., 279, 17054-17062.
Organisms: Escherichia coli
Substrates and products: the in vitro thiazole synthase activity of cleared lysates or desalted proteins is dependent upon the addition of purified ThiG/ThiH-His complex, tyrosine, and an as yet unidentified intermediate present in the protein fraction from the cells
Activators (+): NADPH (strong stimulation); S-adenosylmethionine (strong stimulation)

Kriek, M.; Martins, F.; Leonardi, R.; Fairhurst, S.A.; Lowe, D.J.; Roach, P.L. Thiazole synthase from Escherichia coli: an investigation of the substrates and purified proteins required for activity in vitro (2007), J. Biol. Chem., 282, 17413-17423.
Organisms: Escherichia coli
Protein: thiG (P30139)
Substrates and products: the thiazole-forming activity requires four proteins isolated as heterodimers: ThiGH and ThiFS. Reconstitution of the [4Fe-4S] cluster in ThiH is essential for activity, as is the use of ThiS in the thiocarboxylate form. S-adenosylmethionine binds to the [4Fe-4S] cluster, which becomes more susceptible to reduction to the +1 state. In addition to the proteins, 1-deoxy-xylulose-5-phosphate, tyrosine, S-adenosylmethionine, and a reductant are required. 1 mol equivalent of thiazole phosphate is formed per ThiGH. For each mole of thiazole phosphate formed, 1 equivalent of S-adenosylmethionine and 1 equivalent of tyrosine are utilized, and 1 equivalent of 5-deoxyadenosine is produced. Mechanistic hypothesis suggests that S-adensylmethionine is reductively cleaved to yield a highly reactive 5-deoxyadenosyl radical. This radical abstracts the phenolic hydrogen atom from tyrosine, and the resultant substrate radical cleaves to yield dehydroglycine, which is required by ThiG for the thiazole cyclization reaction

Chatterjee, A.; Abeydeera, N.D.; Bale, S.; Pai, P.J.; Dorrestein, P.C.; Russell, D.H.; Ealick, S.E.; Begley, T.P. Saccharomyces cerevisiae THI4p is a suicide thiamine thiazole synthase (2011), Nature, 478, 542-546.
Organisms: Saccharomyces cerevisiae
Protein: THI4 (P32318)
Substrates and products: THI4 is a suicide enzyme serving as a cosubstrate rather than an enzyme for the formation of the thiazole moiety of thiamine. This assembly involves a complex reaction sequence in which NAD serves as the source of the five-carbon chain and THI4 serves as the sulfur source
Subunits: x * 34991, calculated
Molecular weight: 34991 Da (x * 34991, calculated)
Cloning: expression in Escherichia coli

Rohini, K.; Srikumar, P.S. Structural insights on Mycobacterium tuberculosis thiazole synthase-a molecular dynamics/docking approach (2013), Appl. Biochem. Biotechnol., 169, 1790-1798.
Organisms: Mycobacterium tuberculosis
Protein: thiG (A5TZE3)
Function: metabolism (the enzyme is involved in thiamin biosynthesis. The enzyme is involved in catalysis of rearrangement of 1-deoxy-D-xylulose 5-phosphate to produce the thiazole phosphate moiety of thiamine)
Names used: ThiG

Zhang, X.; Eser, B.E.; Chanani, P.K.; Begley, T.P.; Ealick, S.E. Structural Basis for iron-mediated sulfur transfer in archael and yeast thiazole synthases (2016), Biochemistry, 55, 1826-1838.
Organisms: Methanocaldococcus jannaschii, Methanotorris igneus, Saccharomyces cerevisiae
Protein: THI4 (P32318) [Saccharomyces cerevisiae]
Natural substrates and products: 1-deoxy-D-xylulose 5-phosphate + 2-iminoacetate + thiocarboxy-adenylate-[sulfur-carrier protein ThiS] -> 2-[(2R,5Z)-2-carboxy-4-methylthiazol-5(2H)-ylidene]ethyl phosphate + [sulfur-carrier protein ThiS] + 2 H2O [Methanocaldococcus jannaschii, Saccharomyces cerevisiae, Methanotorris igneus]
Crystal structure: C205S variant with a bound glycine imine intermediate, hanging drop vapor diffusion method, using 25% (w/v) PEG1500, 0.0125 M succinic acid, 0.044 M sodium dihydrogen phosphate, and 0.044 M glycine, pH 8.5 [Saccharomyces cerevisiae]; wild type enzyme complexed with ADP-ribulose, hanging drop vapor diffusion method, using 1.05 M potassium/sodium tartrate, 0.1 M CHES/sodium hydroxide, pH 9.5 and 0.2 M lithium sulfate [Methanocaldococcus jannaschii]; wild type enzyme with bound glycine imine intermediate and iron, hanging drop vapor diffusion method, using 1.0 M sodium citrate, 0.1 M CHES/sodium hydroxide, pH 9.5 [Methanotorris igneus]
Cloning: expressed in Escherichia coli BL21(DE3) cells [Methanocaldococcus jannaschii, Saccharomyces cerevisiae, Methanotorris igneus]
Purification: Ni-NTA column chromatography and Superdex 200 gel filtration [Methanocaldococcus jannaschii, Saccharomyces cerevisiae, Methanotorris igneus]
Names used: Thi4 [Methanocaldococcus jannaschii, Saccharomyces cerevisiae, Methanotorris igneus]

Li, C.L.; Wang, M.; Wu, X.M.; Chen, D.H.; Lv, H.J.; Shen, J.L.; Qiao, Z.; Zhang, W. THI1, a thiamine thiazole synthase, interacts with Ca2+-dependent protein kinase CPK33 and modulates the S-type anion channels and stomatal closure in Arabidopsis (2016), Plant Physiol., 170, 1090-1104.
Organisms: Arabidopsis thaliana
Protein: ecotype Col-0
Function: physiological function (the enzyme is involved in abscisic acid-regulated stomatal movement, S-type anion channels, and the plant's drought response. The enzyme interacts with and represses Ca2+-dependent protein kinase CPK33 activity)
Localisation: plasma membrane
Source tissue: guard cell; seedling
Cloning: expressed in Escherichia coli BL21(DE3) cells
Purification: Ni-NTA column chromatography and glutathione Sepharose column chromatography
Names used: THI1; thiamine thiazole synthase

Yu, X.; Liang, X.; Liu, K.; Dong, W.; Wang, J.; Zhou, M.G. The thiG gene is required for full virulence of Xanthomonas oryzae pv. oryzae by preventing cell aggregation (2015), PLoS ONE, 10, e0134237.
Organisms: Xanthomonas oryzae pv. oryzae, Xanthomonas oryzae pv. oryzae ZJ173
Natural substrates and products: 1-deoxy-D-xylulose 5-phosphate + 2-iminoacetate + thiocarboxy-adenylate-[sulfur-carrier protein ThiS] -> 2-[(2R,5Z)-2-carboxy-4-methylthiazol-5(2H)-ylidene]ethyl phosphate + [sulfur-carrier protein ThiS] + 2 H2O [Xanthomonas oryzae pv. oryzae, Xanthomonas oryzae pv. oryzae ZJ173]
Function: malfunction (the enzyme deletion mutant displays impaired virulence and growth in thiamine-free medium but maintains its normal growth rate in the rice tissues) [Xanthomonas oryzae pv. oryzae]; physiological function (the enzyme is involved in Xanthomonas oryzae virulence in rice by preventing cell aggregation) [Xanthomonas oryzae pv. oryzae]
Names used: ThiG [Xanthomonas oryzae pv. oryzae]